Organism: Homo sapiens
Source: ICELLNET, functional category of intercellular communication
Parent category: ligand

Members (32):
1. CLCF1, CRLF1, CSF2, CSF3, CTF1, EBI3, EPO, FAM3C, GH1, GH2, IL11, IL12A, IL12B, IL13, IL15, IL2, IL21, IL23A, IL27, IL3, IL31, IL4, IL5, IL6, IL7, IL9, LEP, LIF, OSM, PRL, THPO, TSLP

Category: cytokine type 1